MNXR95645: Phosphoribosylaminoimidazole carboxylase (mutase rxn)

Reaction: H(+) + 5-carboxyamino-1-(5-phospho-D-ribosyl)imidazole = 5-amino-1-(5-phospho-D-ribosyl)imidazole-4-carboxylate
Mass and charge balanced.
Compounds:
- H(+) (MNXM1; mnx:PROTON), H, charge 1, SMILES [H+]
- 5-carboxyamino-1-(5-phospho-D-ribosyl)imidazole (MNXM728322; chebi:58730), C9H11N3O9P, charge -3, SMILES O=C([O-])NC1=CN=CN1[C@@H]1O[C@H](COP(=O)([O-])[O-])[C@@H](O)[C@H]1O
- 5-amino-1-(5-phospho-D-ribosyl)imidazole-4-carboxylate (MNXM737371; chebi:77657), C9H12N3O9P, charge -2, SMILES NC1=C(C(=O)[O-])[NH+]=CN1[C@@H]1O[C@H](COP(=O)([O-])[O-])[C@@H](O)[C@H]1O
EC numbers: 5.4.99.18 (5-(carboxyamino)imidazole ribonucleotide mutase)

The same reaction in each source database:
- BiGG AIRC3 (Phosphoribosylaminoimidazole carboxylase (mutase rxn)): 5-phosphoribosyl-5-carboxyaminoimidazole = 5-amino-1-(5-phospho-D-ribosyl)imidazole-4-carboxylate
- KEGG R07405 (5-carboxyamino-1-(5-phospho-D-ribosyl)imidazole carboxymutase): 5-Carboxyamino-1-(5-phospho-D-ribosyl)imidazole <=> 1-(5-Phospho-D-ribosyl)-5-amino-4-imidazolecarboxylate
- MetaCyc RXN0-743: N5-carboxyaminoimidazole ribonucleotide => 5-amino-1-(5-phospho-D-ribosyl)imidazole-4-carboxylate
- Rhea 13193: 5-carboxyamino-1-(5-phospho-D-ribosyl)imidazole + H(+) = 5-amino-1-(5-phospho-D-ribosyl)imidazole-4-carboxylate
- SABIO-RK 9083: 5-carboxyamino-1-(5-phospho-D-ribosyl)imidazole = 1-(5-Phospho-D-ribosyl)-5-amino-4-imidazolecarboxylate
- ModelSEED rxn05115 (5-carboxyamino-1-(5-phospho-D-ribosyl)imidazole carboxymutase; R07405; phosphoribosylaminoimidazole carboxylase (mutase rxn); phosphoribosylaminoimidazole carboxylase, mutase subunit; phosphoribosylaminoimidazolecarboxylase-mutaserxn): H+ + 5-phosphoribosyl-5-carboxyaminoimidazole = 5'-Phosphoribosyl-4-carboxy-5-aminoimidazole
- ModelSEED rxn18988 (PurE; 5-(carboxyamino)imidazole ribonucleotide mutase; 5-carboxyamino-1-(5-phospho-D-ribosyl)imidazole carboxymutase; 5.4.99.18-RXN.c; N5-CAIR mutase; N5-carboxyaminoimidazole ribonucleotide mutase; class I PurE): H+ + 5-carboxyamino-1-(5-phospho-D-ribosyl)imidazole = 5'-Phosphoribosyl-4-carboxy-5-aminoimidazole
